EC 2.7.4.6: nucleoside-diphosphate kinase (BRENDA) (part 4 of 14)
Reaction: ATP + nucleoside diphosphate = ADP + nucleoside triphosphate

Substrates and products (continued):
- dCTP + ADP -> dCDP + ATP (at 25°C, the wild-type enzyme has the highest affinity for dCTP, followed by dATP, and then dTTP. dCTP is the best phosphate donor at both 25°C and 50°C); Pyrobaculum aerophilum, Pyrobaculum aerophilum DSM 7523 [Pédelacq 2005]
- dGDP + ATP -> dGTP + ADP; Acanthamoeba polyphaga Mimivirus [Jeudy 2006]
- dGTP + ADP -> dGDP + ATP; Acanthamoeba polyphaga Mimivirus [Jeudy 2006]
- dGTP + ADP -> dGDP + ATP (the wild-type enzyme is not active when using dGTP as the phosphate donor. The Pyrobaculum aerophilum NDP kinase sequence contains two unique segments not present in other NDP kinases, comprising residues 66–100 and 156–165. Deletion mutants of the NDP kinase lacking either or both of these inserts have an altered substrate specificity, allowing dGTP as the phosphate donor); Pyrobaculum aerophilum, Pyrobaculum aerophilum DSM 7523 [Pédelacq 2005]
- dTTP + ADP -> dTDP + ATP (at 25°C, the wild-type enzyme has the highest affinity for dCTP, followed by dATP, and then dTTP. dCTP is the best phosphate donor at both 25°C and 50°C); Pyrobaculum aerophilum, Pyrobaculum aerophilum DSM 7523 [Pédelacq 2005]
- gamma-S-ATP + GDP -> ADP + gamma-S-GTP (poor substrate); Xenopus laevis, Spinacia oleracea, Homo sapiens [Buczynski 1990, Nomura 1991, Schaertl 1998]
- gamma-S-GTP + GDP -> GDP + gamma-S-GTP (poor substrate); Xenopus laevis, Spinacia oleracea, Homo sapiens [Buczynski 1990, Nomura 1991, Schaertl 1998]
- GDP + ATP -> GTP + ADP; Leishmania major [de Oliveira 2006]
- GTP + ADP -> GDP + ATP; Halobacterium salinarum, Acanthamoeba polyphaga Mimivirus, Acinetobacter baumannii, Mayetiola destructor [Ishibashi 2007, Jeudy 2006, Hu 2015, Wang 2018]
- GTP + ADP -> GDP + ATP (reaction at 12% the rate of ATP); Bos taurus [Colomb 1972a]
- GTP + ADP <=> GDP + ATP; Sus scrofa, Rattus norvegicus, Xenopus laevis, Spinacia oleracea, Saccharum officinarum, Saccharomyces pastorianus [Ayengar 1956, Huitorel 1984, Kimura 1988, Buczynski 1990, Nomura 1991, Moisyadi 1994, Ratliff 1964]
- GTP + ADP <=> GDP + ATP (GDP is less effective dinucleotide substrate); Saccharomyces cerevisiae [Jong 1991]
- GTP + ADP <=> GDP + ATP (dADP can replace ADP); Bos taurus [Nakamura 1966]
- GTP + ADP <=> GDP + ATP (reverse reaction at 62% the rate of UDP); Salmonella enterica subsp. enterica serovar Typhimurium [Ingraham 1978]
- GTP + CDP -> GDP + CTP; Homo sapiens [Agarwal 1978]
- GTP + CDP <=> GDP + CTP; Xenopus laevis [Buczynski 1990]
- GTP + dGDP -> GDP + dGTP; Homo sapiens [Parks 1973]
- GTP + dTDP -> GDP + dTTP; Homo sapiens [Agarwal 1978]
- GTP + GDP -> GDP + GTP; Xenopus laevis [Buczynski 1990]
- GTP + GDP -> GDP + GTP (equally active as ATP); Avena sativa [Sommer 1994]
- GTP + GDP -> GDP + GTP (in decreasing order of activity: UTP, dGTP, dTTP, CTP, dCTP, dUTP); Avena sativa [Sommer 1994]
- GTP + NDP -> GDP + NTP; Mycobacterium tuberculosis, Mycobacterium tuberculosis H37Rv [Chopra 2003]
- GTP + nucleoside diphosphate -> GDP + nucleoside triphosphate; Pseudomonas sp., Halomonas sp., Halomonas sp. 4593 [Yonezawa 2007]
- GTP + UDP -> GDP + UTP; Sus scrofa, Xenopus laevis [Ayengar 1956, Buczynski 1990]
- GTP-bound Ras protein + NDP -> GDP-bound Ras protein + NTP (in vitro, inactivation of mutant oncogenic Ras proteins); Escherichia coli [Fischbach 2003]
- ITP + ADP -> IDP + ATP; Sus scrofa, Saccharomyces pastorianus [Ayengar 1956, Ratliff 1964]
- ITP + ADP -> IDP + ATP (reverse reaction at 42% the rate of UDP); Salmonella enterica subsp. enterica serovar Typhimurium [Ingraham 1978]
- ITP + UDP -> IDP + UTP; Sus scrofa [Ayengar 1956]
- NTP + NDP <=> NDP + NTP; Azumapecten farreri [Shi 2008]
- NTP + NDP <=> NDP + NTP (the high-energy phosphate is mainly supplied by ATP, but the enzymes have broad substrate specificity and use the ribose and deoxyribose forms of both, purine and pyrimidine nucleotides, ping-pong mechanism with a phosphoenzyme/phosphohistidine intermediary involved in the transfer reaction, overview); Trypanosoma cruzi strain CL Brener [Miranda 2008a]
- NTP + nucleoside diphosphate -> NDP + NTP; Pseudomonas aeruginosa, Pseudomonas aeruginosa 8822, Escherichia coli, Escherichia coli 201, Sus scrofa, Drosophila melanogaster, Homo sapiens, Bos taurus, Rattus norvegicus, Mus musculus, Rattus norvegicus Wistar, Pisum sativum, Spinacia oleracea, Saccharum officinarum, Dictyostelium discoideum, Saccharomyces pastorianus, Escherichia coli B / ATCC 11303, Myxococcus xanthus, Natrialba magadii, Columba livia, Mycolicibacterium smegmatis, Halomonas sp. #593, Trypanosoma brucei [Kavanaugh-Black 1994, Allen 1983, Ayengar 1956, Lascu 1981, Chiadmi 1993, Lam 1986, Presecan 1989, Gilles 1991, Huitorel 1984, Colomb 1972b, Kimura 1988, Hemmerich 1992a, Hemmerich 1992b, Ishikawa 1992, Finan 1991, Nomura 1991, Nomura 1992, Moisyadi 1994, Dumas 1991, Palmieri 1973, Saeki 1974, Williams 1993, Hama 1991, Polosina 2002, Polosina 1998]
- NTP + nucleoside diphosphate -> NDP + NTP; further papers [Lambeth 1997, Shankar 1997, Yonezawa 2003, Hunger-Glaser 2000]
- NTP + nucleoside diphosphate -> NDP + NTP (broad specificity); Bos taurus, Xenopus laevis, Avena sativa, Saccharomyces cerevisiae, Salmonella enterica subsp. enterica serovar Typhimurium [Nakamura 1966, Buczynski 1990, Sommer 1994, Jong 1991, Ingraham 1978]
- NTP + nucleoside diphosphate -> NDP + NTP (in decreasing order of activity: UTP, dTTP, CTP, dATP, ATP, dGTP, GTP); Saccharomyces cerevisiae [Jong 1991]
- NTP + nucleoside diphosphate -> NDP + NTP (many ribo- and deoxyribonucleoside triphosphates act as donors); Xenopus laevis [Buczynski 1990]
- NTP + nucleoside diphosphate -> NDP + NTP (no substrates are several nucleoside monophosphates); Bos taurus [Nakamura 1966]
- NTP + nucleoside diphosphate -> NDP + NTP (the nature of the nucleoside triphosphate controls the rate of the reaction); Bos taurus [Colomb 1972a]
- NTP + nucleoside diphosphate -> NDP + NTP (transfers gamma-phosphate from NTP to any nucleoside diphosphate); Xenopus laevis [Buczynski 1990]
- NTP + nucleoside diphosphate <=> NDP + NTP; Streptomyces coelicolor, Oryza sativa [Brodbeck 1996, Pan 2000]
- NTP + nucleoside diphosphate <=> NDP + NTP (broad specificity); Saccharomyces pastorianus, Gallus gallus, Vicia faba, Bacillus subtilis, Mus musculus, Escherichia coli, Homo sapiens, Rattus norvegicus, Sus scrofa, Saccharomyces cerevisiae, Bos taurus, Triticum aestivum, Oryctolagus cuniculus, Hordeum vulgare, Pisum sativum, Solanum tuberosum, Canis lupus familiaris, Streptococcus pneumoniae, Micrococcus luteus, Felis catus, Platyrrhini, Squalus acanthias, Helianthus tuberosus, Schistosoma mansoni, Columba livia, Myxine glutinosa, Avian myeloblastosis virus, Saccharum officinarum, Phoca vitulina, Papio sp., Anguilla rostrata, Impatiens holstii, Beta vulgaris subsp. vulgaris [Ratliff 1964, Parks 1973]
- NTP + nucleoside diphosphate <=> NDP + NTP (dinucleotide substrates: ADP, CDP, GDP, UDP, IDP, dCDP, dGDP, dTDP); Gallus gallus, Vicia faba, Saccharomyces pastorianus, Bacillus subtilis, Mus musculus, Escherichia coli, Homo sapiens, Rattus norvegicus, Sus scrofa, Saccharomyces cerevisiae, Bos taurus, Triticum aestivum, Oryctolagus cuniculus, Hordeum vulgare, Pisum sativum, Solanum tuberosum, Canis lupus familiaris, Streptococcus pneumoniae, Micrococcus luteus, Felis catus, Platyrrhini, Squalus acanthias, Helianthus tuberosus, Schistosoma mansoni, Columba livia, Myxine glutinosa, Avian myeloblastosis virus, Saccharum officinarum, Phoca vitulina, Papio sp., Anguilla rostrata, Impatiens holstii, Beta vulgaris subsp. vulgaris [Parks 1973]
- NTP + nucleoside diphosphate <=> NDP + NTP (many ribo- and deoxyribonucleoside triphosphates act as donors); Gallus gallus, Vicia faba, Saccharomyces pastorianus, Bacillus subtilis, Mus musculus, Escherichia coli, Homo sapiens, Rattus norvegicus, Sus scrofa, Saccharomyces cerevisiae, Bos taurus, Triticum aestivum, Oryctolagus cuniculus, Hordeum vulgare, Pisum sativum, Solanum tuberosum, Canis lupus familiaris, Streptococcus pneumoniae, Micrococcus luteus, Felis catus, Platyrrhini, Squalus acanthias, Helianthus tuberosus, Schistosoma mansoni, Columba livia, Myxine glutinosa, Avian myeloblastosis virus, Saccharum officinarum, Phoca vitulina, Papio sp., Anguilla rostrata, Impatiens holstii, Beta vulgaris subsp. vulgaris [Parks 1973]
- NTP + nucleoside diphosphate <=> NDP + NTP (substrate 8-aza-UDP, human erythrocytic pI-variant 5.8); Homo sapiens [Agarwal 1978]
- NTP + nucleoside diphosphate <=> NDP + NTP (substrate: 5-fluoro-UTP); Homo sapiens, Gallus gallus, Vicia faba, Saccharomyces pastorianus, Bacillus subtilis, Mus musculus, Escherichia coli, Rattus norvegicus, Sus scrofa, Saccharomyces cerevisiae, Bos taurus, Triticum aestivum, Oryctolagus cuniculus, Hordeum vulgare, Pisum sativum, Solanum tuberosum, Canis lupus familiaris, Streptococcus pneumoniae, Micrococcus luteus, Felis catus, Platyrrhini, Squalus acanthias, Helianthus tuberosus, Schistosoma mansoni, Columba livia, Myxine glutinosa, Avian myeloblastosis virus, Saccharum officinarum, Phoca vitulina, Papio sp., Anguilla rostrata, Impatiens holstii, Beta vulgaris subsp. vulgaris [Agarwal 1978, Parks 1973]
- NTP + nucleoside diphosphate <=> NDP + NTP (substrates: 6-aza-UDP, 8-aza-GDP); Gallus gallus, Vicia faba, Saccharomyces pastorianus, Bacillus subtilis, Mus musculus, Escherichia coli, Homo sapiens, Rattus norvegicus, Sus scrofa, Saccharomyces cerevisiae, Bos taurus, Triticum aestivum, Oryctolagus cuniculus, Hordeum vulgare, Pisum sativum, Solanum tuberosum, Canis lupus familiaris, Streptococcus pneumoniae, Micrococcus luteus, Felis catus, Platyrrhini, Squalus acanthias, Helianthus tuberosus, Schistosoma mansoni, Columba livia, Myxine glutinosa, Avian myeloblastosis virus, Saccharum officinarum, Phoca vitulina, Papio sp., Anguilla rostrata, Impatiens holstii, Beta vulgaris subsp. vulgaris [Parks 1973]
- NTP + nucleoside diphosphate <=> NDP + NTP (the broad specificity may reflect the presence of mixtures of isozymes of different reactivities with nucleotide substrates); Gallus gallus, Vicia faba, Saccharomyces pastorianus, Bacillus subtilis, Mus musculus, Escherichia coli, Homo sapiens, Rattus norvegicus, Sus scrofa, Saccharomyces cerevisiae, Bos taurus, Triticum aestivum, Oryctolagus cuniculus, Hordeum vulgare, Pisum sativum, Solanum tuberosum, Canis lupus familiaris, Streptococcus pneumoniae, Micrococcus luteus, Felis catus, Platyrrhini, Squalus acanthias, Helianthus tuberosus, Schistosoma mansoni, Columba livia, Myxine glutinosa, Avian myeloblastosis virus, Saccharum officinarum, Phoca vitulina, Papio sp., Anguilla rostrata, Impatiens holstii, Beta vulgaris subsp. vulgaris [Parks 1973]
- NTP + nucleoside diphosphate <=> NDP + NTP (transfers gamma-phosphate from NTP to any nucleoside diphosphate); Gallus gallus, Vicia faba, Saccharomyces pastorianus, Bacillus subtilis, Mus musculus, Escherichia coli, Homo sapiens, Rattus norvegicus, Sus scrofa, Saccharomyces cerevisiae, Bos taurus, Triticum aestivum, Oryctolagus cuniculus, Hordeum vulgare, Pisum sativum, Solanum tuberosum, Canis lupus familiaris, Streptococcus pneumoniae, Micrococcus luteus, Felis catus, Platyrrhini, Squalus acanthias, Helianthus tuberosus, Schistosoma mansoni, Columba livia, Myxine glutinosa, Avian myeloblastosis virus, Saccharum officinarum, Phoca vitulina, Papio sp., Anguilla rostrata, Impatiens holstii, Beta vulgaris subsp. vulgaris [Parks 1973]
- NTP + nucleoside diphosphate <=> NDP + NTP (trinucleotide substrates: ATP, CTP, GTP, ITP, dTTP, UTP, dCTP, dGTP); Gallus gallus, Vicia faba, Saccharomyces pastorianus, Bacillus subtilis, Mus musculus, Escherichia coli, Homo sapiens, Rattus norvegicus, Sus scrofa, Saccharomyces cerevisiae, Bos taurus, Triticum aestivum, Oryctolagus cuniculus, Hordeum vulgare, Pisum sativum, Solanum tuberosum, Canis lupus familiaris, Streptococcus pneumoniae, Micrococcus luteus, Felis catus, Platyrrhini, Squalus acanthias, Helianthus tuberosus, Schistosoma mansoni, Columba livia, Myxine glutinosa, Avian myeloblastosis virus, Saccharum officinarum, Phoca vitulina, Papio sp., Anguilla rostrata, Impatiens holstii, Beta vulgaris subsp. vulgaris [Parks 1973]
- the enzyme catalyzes transfer of the gamma-phosphate from a nucleoside triphosphate (NTP) to a nucleoside diphosphate (NDP); products: (not stated); Acinetobacter baumannii [Hu 2015]
- TTP + ADP -> TDP + ATP; Halobacterium salinarum [Ishibashi 2007]
- UTP + ADP -> UDP + ATP; Halobacterium salinarum [Ishibashi 2007]
- UTP + CDP -> UDP + CTP; Xenopus laevis [Buczynski 1990]
- UTP + CDP -> UDP + CTP (best substrate: UTP); Bos taurus [Nakamura 1966]
- UTP + CDP -> UDP + CTP (in decreasing order of activity: dATP, ITP, dTTP, ATP, dGTP, GTP, dCTP, CTP); Bos taurus [Nakamura 1966]
- UTP + dCDP -> UDP + dCTP; Xenopus laevis [Buczynski 1990]
- UTP + dCDP -> UDP + dCTP (best substrate: UTP); Bos taurus [Nakamura 1966]
- UTP + dCDP -> UDP + dCTP (in decreasing order of activity: ITP, dATP, dTTP, dGTP, GTP, ATP, CTP, dCTP); Bos taurus [Nakamura 1966]
- UTP + dTDP -> UDP + dTDP (best substrate: UTP); Bos taurus [Nakamura 1966]
- UTP + dTDP -> UDP + dTDP (best substrates); Saccharomyces cerevisiae [Jong 1991]
- UTP + dTDP -> UDP + dTDP (in decreasing order of activity: ITP, dATP, dTTP, GTP, ATP, dGTP, dUTP, CTP, dCTP); Bos taurus [Nakamura 1966]
- UTP + dTDP -> UDP + dTDP (nucleoside diphosphates in decreasing order of activity: CDP, UDP, GDP, dGDP, dCDP, dADP, ADP); Saccharomyces cerevisiae [Jong 1991]
- UTP + dTDP -> UDP + dTDP (nucleoside triphosphates in decreasing order of activity: dTTP, CTP, dCTP, dATP, dGTP, GTP); Saccharomyces cerevisiae [Jong 1991]
- UTP + UDP -> UDP + UTP (reaction at 31% the rate of ATP); Bos taurus [Colomb 1972a]

Cofactors:
- ATP; Rattus norvegicus, Bacillus anthracis, Azumapecten farreri, Arabidopsis thaliana, Pseudomonas fluorescens, Neurospora crassa, Avena sativa, Leishmania major, Homo sapiens, Plasmodium falciparum, Haloarcula sinaiiensis, Haloarcula quadrata, Acanthamoeba polyphaga Mimivirus, Mus musculus, Ovis aries, Trypanosoma cruzi, Penaeus vannamei, Acinetobacter baumannii, Drosophila melanogaster [Hippe 2007, Misra 2007, Orlov 2007, Lipskaya 2008, Shi 2008, Shen 2008, Mailloux 2008, Wang 2007, Hetmann 2009, Tonoli 2009, Lipskaya 2009, Schlattner 2009, Kandeel 2009, Yamamura 2009, Jeudy 2009, Treharne 2009, Miranda 2008b, Misra 2009, Lopez-Zavala 2014, Sikarwar 2013, Qian 2014]

Metals and ions:
- divalent cation required for catalysis; Mycobacterium tuberculosis [Tiwari 2004]
- no activation by Cu2+ or monovalent cations; Homo sapiens [Agarwal 1978]
- no activation by Fe3+; Bos taurus [Nakamura 1966]
- the enzyme does not require NaCl for stability or enzymatic activity below 30°C; Halobacterium salinarum [Ishibashi 2013]
- Ca2+ (can replace Mg2+, about 20% as effective, inhibitory above 5 mM); Rattus norvegicus [Kowluru 2002]
- Ca2+ (in decreasing order of activity: Mn2+, Mg2+, Co2+, Zn2+, Ni2+, Ca2+, Fe2+); Bos taurus [Nakamura 1966]
- Ca2+ (requirement, about half as effective as Mg2+, Mn2+ or Co2+, pI 7.3-enzyme variant); Homo sapiens [Agarwal 1978]
- Co2+ (equally effective as Mg2+ or Mn2+, pI 7.3-enzyme variant); Homo sapiens [Agarwal 1978]
- Co2+ (in decreasing order of activity: Mn2+, Mg2+, Co2+, Zn2+, Ni2+, Ca2+, Fe2+); Bos taurus [Nakamura 1966]
- Co2+ (requirement); Bos taurus, Homo sapiens [Nakamura 1966, Agarwal 1978]
- Fe2+ (requirement, in decreasing order of activity: Mn2+, Mg2+, Co2+, Zn2+, Ni2+, Ca2+, Fe2+); Bos taurus [Nakamura 1966]
- KCl (concentration of 3 M required for activity); Halobacterium salinarum [Ishibashi 2003]
- Mg2+; Myxococcus xanthus, Gallus gallus, Vicia faba, Saccharomyces pastorianus, Bacillus subtilis, Mus musculus, Escherichia coli, Rattus norvegicus, Sus scrofa, Saccharomyces cerevisiae, Triticum aestivum, Oryctolagus cuniculus, Hordeum vulgare, Pisum sativum, Solanum tuberosum, Canis lupus familiaris, Streptococcus pneumoniae, Micrococcus luteus, Felis catus, Platyrrhini, Squalus acanthias, Helianthus tuberosus, Schistosoma mansoni, Columba livia, Myxine glutinosa, Avian myeloblastosis virus, Saccharum officinarum, Phoca vitulina, Papio sp., Anguilla rostrata, Impatiens holstii, Beta vulgaris subsp. vulgaris, Halobacterium salinarum, Bacillus anthracis, Azumapecten farreri, Homo sapiens, Arabidopsis thaliana, Pseudomonas fluorescens, Trypanosoma cruzi strain CL Brener, Pseudomonas sp., Halomonas sp. #593, Leishmania amazonensis, Neurospora crassa [Williams 1993, Parks 1973, Ishibashi 2007, Misra 2007, Orlov 2007, Lipskaya 2008, Shi 2008, Morin-Leisk 2008, Shen 2008, Mailloux 2008, Miranda 2008a, Tokunaga 2008a, Kolli 2008, Verslues 2007, Wang 2007, Hammargren 2008, Johansson 2008]
- Mg2+ (2mM, stimulation up to 7-fold); Rattus norvegicus [Kowluru 1998]
- Mg2+ (MgATP promotes correct folding and association); Homo sapiens [Mocan 2007]
- Mg2+ (divalent cation required for catalysis, Mg2+ preferred over other ions); Pisum sativum [Johansson 2004]
- Mg2+ (equally effective as Mn2+ or Co2+, pI 7.3-enzyme variant); Homo sapiens [Agarwal 1978]
- Mg2+ (in decreasing order of activity: Mn2+, Mg2+, Co2+, Zn2+, Ni2+, Ca2+, Fe2+); Bos taurus [Nakamura 1966]
- Mg2+ (probably tightly bound, 30% of activity even after prolonged exposure to EDTA); Xenopus laevis [Buczynski 1990]
- Mg2+ (required); Penaeus vannamei, Acinetobacter baumannii, Pseudoalteromonas sp. [Lopez-Zavala 2014, Sikarwar 2013, Yonezawa 2015]
- Mg2+ (required for DNA cleavage reaction); Mycobacterium tuberculosis [Kumar 2005]
- Mg2+ (required for activity, with no exogenous Mg2+ added, but in the absence of EDTA at low temperature the activity of membrane-bound NDPK is below the limit of detection); Mus musculus, Homo sapiens, Ovis aries [Treharne 2009]

References:
[Kavanaugh-Black 1994] Kavanaugh-Black, A.; Connolly, D.M.; Chugani, S.A.; Chakrabarty, A.M. Characterization of nucleoside-diphosphate kinase from Pseudomonas aeruginosa: Complex formation with succinyl-CoA synthetase (1994), Proc. Natl. Acad. Sci. USA, 91, 5883-5887.
[Allen 1983] Allen, J.R.; Lasser, G.W.; Goldman, D.A.; Booth, J.W.; Mathews, C.K. T4 phage deoxyribonucleotide-synthesizing enzyme complex. Further studies on enzyme composition and regulation (1983), J. Biol. Chem., 258, 5746-5753.
[Ayengar 1956] Ayengar, P.; Gibson, D.M.; Sanadi, D.R. Transphosphorylations between nucleoside phosphates (1956), Biochim. Biophys. Acta, 21, 86-91.
[Lascu 1981] Lascu, I.; Duc, M.; Cristea, A. Rapid large-scale purification of pig heart nucleoside diphosphate kinase by affinity chromatography on Cibacron Blue 3G-A Sepharose (1981), Anal. Biochem., 113, 207-211.
[Chiadmi 1993] Chiadmi, M.; Morera, S.; Lascu, I.; Dumas, C.; Le Bras, G.; Veron, M.; Janin, J. Crystal structure of the Awd nucleotide diphosphate kinase from Drosophila (1993), Structure, 1, 283-293.
[Lam 1986] Lam, S.C.T.; Packham, M.A. Isolation and kinetic studies of nucleoside diphosphokinase from human platelets and effects of cAMP phosphodiesterase inhibitors (1986), Biochem. Pharmacol., 35, 4449-4455.
[Presecan 1989] Presecan, E.; Vonica, A.; Lascu, I. Nucleoside diphosphate kinase from human erythrocytes: purification, molecular mass and subunit structure (1989), FEBS Lett., 250, 629-632.
[Gilles 1991] Gilles, A.M.; Presecan, E.; Vonica, A.; Lascu, I. Nucleoside diphosphate kinase from human erythrocytes. Structural characterization of the two polypeptide chains responsible for heterogeneity of the hexameric enzyme (1991), J. Biol. Chem., 266, 8784-8789.
[Huitorel 1984] Huitorel, P.; Simon, C.; Pantaloni, D. Nucleoside diphosphate kinase from brain. Purification and effect on microtubule assembly in vitro (1984), Eur. J. Biochem., 144, 233-241.
[Colomb 1972a] Colomb, M.G.; Chéruy, A.; Vignais, P.V. Nucleoside diphosphokinase from beef heart cytosol. I. Physical and kinetic properties (1972), Biochemistry, 11, 3370-3378.
[Colomb 1972b] Colomb, M.G.; Chéruy, A.; Vignais, P.V. Nucleoside diphosphokinase from beef heart cytosol. II. Characterization of the phosphorylated intermediate (1972), Biochemistry, 11, 3378-3386.
[Nakamura 1966] Nakamura, H.; Sugino, Y. Metabolism of deoxyribonucleotides. 3. Purification and some properties of nucleoside diphosphokinase of calf thymus (1966), J. Biol. Chem., 241, 4917-4922.
[Kimura 1988] Kimura, N.; Shimada, N. Membrane-associated nucleoside diphosphate kinase from rat liver. Purification, characterization, and comparison with cytosolic enzyme (1988), J. Biol. Chem., 263, 4647-4653.
[Hemmerich 1992a] Hemmerich, S.; Pecht, I. Oligomeric structure and autophosphorylation of nucleoside diphosphate kinase from rat mucosal mast cells (1992), Biochemistry, 31, 4580-4587.
[Hemmerich 1992b] Hemmerich, S.; Pecht, I. A cromoglycate binding protein from rat mast cells of a leukemia line is a nucleoside diphosphate kinase (1992), Biochemistry, 31, 4574-4579.
[Ishikawa 1992] Ishikawa, N.; Shimada, N.; Munakata, Y.; Watanabe, K.; Kimura, N. Isolation and characterization of a gene encoding rat nucleoside diphosphate kinase (1992), J. Biol. Chem., 267, 14366-14372.
[Buczynski 1990] Buczynski, G.; Potter, R.L. Nucleoside diphosphate kinase from Xenopus oocytes; partial purification and characterization (1990), Biochim. Biophys. Acta, 1041, 296-304.
[Finan 1991] Finan, P.M.; White, I.R.; Findlay, J.B.C.; Millner, P.A. Identification of nucleoside diphosphate kinase from pea microsomal membrane (1991), Biochem. Soc. Trans., 20, 10S.
[Nomura 1991] Nomura, T.; Fukui, T.; Ichikawa, A. Purification and characterization of nucleoside diphosphate kinase from spinach leaves (1991), Biochim. Biophys. Acta, 1077, 47-55.
[Nomura 1992] Nomura, T.; Yatsunami, K.; Honda, A.; Sugimoto, Y.; Fukui, T.; Zang, J.; Yamamoto, J.; Ichikawa, A. The amino acid sequence of nucleoside diphosphate kinase I from spinach leaves, as deduced from the cDNA sequence (1992), Arch. Biochem. Biophys., 297, 42-45.
[Moisyadi 1994] Moisyadi, S.; Dharmasiri, S.; Harrington, H.M.; Lukas, T.J. Characterization of a low molecular mass autophosphorylating protein in cultured sugarcane cells and its identification as a nucleoside diphosphate kinase (1994), Plant Physiol., 104, 1401-1409.
[Sommer 1994] Sommer, D.; Song, P.S. A plant nucleoside diphosphate kinase homologous to the human Nm23 gene product: purification and characterization (1994), Biochim. Biophys. Acta, 1222, 464-470.
[Dumas 1991] Dumas, C.; Lebras, G.; Wallet, V.; Lacombe, M.L.; V้ron, M.; Janin, J. Crystallization and preliminary X-ray diffraction studies of nucleoside diphosphate kinase from Dictyostelium discoideum (1991), J. Mol. Biol., 217, 239-240.
[Jong 1991] Jong, A.Y.; Ma, J.J. Saccharomyces cerevisiae nucleoside-diphosphate kinase: purification, characterization, and substrate specificity (1991), Arch. Biochem. Biophys., 291, 241-246.
[Ratliff 1964] Ratliff, R.L.; Weaver, R.H.; Lardy, H.A.; Kuby, S.A. Nucleoside-triphosphate-nucleoside diphosphate transphosphorylase (nucleoside diphosphokinase). 1.Isolation of the crystalline enzyme from brewers´yeast (1964), J. Biol. Chem., 239, 301-309.
[Palmieri 1973] Palmieri, R.; Yue, R.H.; Jacobs, H.K.; Maland, L.; Wu, L.; Kuby, S.A. Nucleoside triphosphate-nucleoside diphosphate transphosphorylase (nucleoside diphosphokinase). 3. Subunit structure of the crystalline enzyme from brewers yeast (1973), J. Biol. Chem., 248, 4486-4499.
[Ingraham 1978] Ingraham, J.L.; Ginther, C.L. Nucleoside diphosphokinase from Salmonella typhimurium (1978), Methods Enzymol., 51, 371-375.
[Agarwal 1978] Agarwal, R.P.; Robison, B.; Parks, R.E. Nucleoside diphosphokinase from human erythrocytes (1978), Methods Enzymol., 51, 376-386.
[Saeki 1974] Saeki, T.; Hori, M.; Umezawa, H. Kinetic studies on the inhibition of nucleoside diphosphate kinase by desdanine (1974), J. Biochem., 76, 623-629.
[Williams 1993] Williams, R.L.; Oren, D.A.; Muñoz-Dorado, J.; Inoue, S.; Inoue, M.; Arnold, E. Crystal structure of Myxococcus xanthus nucleoside diphosphate kinase and its interaction with a nucleotide substrate at 2.0 A resolution (1993), J. Mol. Biol., 234, 1230-1247.
[Hama 1991] Hama, H.; Almaula, N.; Lerner, C.G.; Inouye, S.; Inoue, M. Nucleoside diphosphate kinase from Escherichia coli; its overproduction and sequence comparison with eukaryotic enzymes (1991), Gene, 105, 31-36.
[Parks 1973] Parks, R.E.; Agarwal, R.P. Nucleoside diphosphokinases (1973), The Enzymes,3rd Ed. (Boyer,P. D. ,ed. ), 8, 307-333.
[Brodbeck 1996] Brodbeck, M.; Rohling, A.; Wohlleben, W.; Thompson, C.J.; Susstrunk, U. Nucleoside-diphosphate kinase from Streptomyces coelicolor (1996), Eur. J. Biochem., 239, 208-213.
[Pan 2000] Pan, L.; Kawai, M.; Yano, A.; Uchimiya, H. Nucleoside diphosphate kinase required for coleoptile elongation in rice (2000), Plant Physiol., 122, 447-452.
[Schaertl 1998] Schaertl, S.; Konrad, M.; Geeves, M.A. Substrate specificity of human nucleoside-diphosphate kinase revealed by transient kinetic analysis (1998), J. Biol. Chem., 273, 5662-5669.
[Polosina 2002] Polosina, Y.; Zamyatkin, D.F.; Kostyukova, A.S.; Filimonov, V.; Fedorov, O.V. Stability of Natrialba magadii NDP kinase: Comparisons with other halophilic proteins (2002), Extremophiles, 6, 135-142.
[Polosina 1998] Polosina, Y.Y.; Jarrell, K.F.; Fedorov, O.V.; Kostyukova, A.S. Nucleoside diphosphate kinase from haloalkaliphilic archaeon Natronobacterium magadii: purification and characterization (1998), Extremophiles, 2, 333-338.
[Lambeth 1997] Lambeth, D.O.; Mehus, J.G.; Ivey, M.A.; Milavetz, B.I. Characterization and cloning of a nucleoside-diphosphate kinase targeted to matrix of mitochondria in pigeon (1997), J. Biol. Chem., 272, 24604-24611.
[Shankar 1997] Shankar, S.; Hershberger, C.D.; Chakrabarty, A.M. The nucleoside diphosphate kinase of Mycobacterium smegmatis: identification of proteins that modulate specificity of nucleoside triphosphate synthesis by the enzyme (1997), Mol. Microbiol., 24, 477-487.
[Yonezawa 2003] Yonezawa, Y.; Tokunaga, H.; Ishibashi, M.; Taura, S.; Tokunaga, M. Cloning, expression, and efficient purification in Escherichia coli of a halophilic nucleoside diphosphate kinase from the moderate halophile Halomonas sp. #593 (2003), Protein Expr. Purif., 27, 128-133.
[Kowluru 1998] Kowluru, A.; Kowluru, R.A. Subcellular localization and characterization of nucleoside diphosphate kinase in rat retina: effect of diabetes (1998), Biosci. Rep., 18, 187-198.
[Hunger-Glaser 2000] Hunger-Glaser, I.; Hemphill, A.; Shalaby, T.; Hanni, M.; Seebeck, T. Nucleoside diphosphate kinase of Trypanosoma brucei (2000), Gene, 257, 251-257.
[Kowluru 2002] Kowluru, A.; Tannous, M.; Chen, H.Q. Localization and characterization of the mitochondrial isoform of the nucleoside diphosphate kinase in the pancreatic beta cell: evidence for its complexation with mitochondrial succinyl-CoA synthetase (2002), Arch. Biochem. Biophys., 398, 160-169.
[Fischbach 2003] Fischbach, M.A.; Settleman, J. Specific biochemical inactivation of oncogenic Ras proteins by nucleoside diphosphate kinase (2003), Cancer Res., 63, 4089-4094.
[Chopra 2003] Chopra, P.; Singh, A.; Koul, A.; Ramachandran, S.; Drlica, K.; Tyagi, A.K.; Singh, Y. Cytotoxic activity of nucleoside diphosphate kinase secreted from Mycobacterium tuberculosis (2003), Eur. J. Biochem., 270, 625-634.
[Tiwari 2004] Tiwari, S.; Kishan, K.V.; Chakrabarti, T.; Chakraborti, P.K. Amino acid residues involved in autophosphorylation and phosphotransfer activities are distinct in nucleoside diphosphate kinase from Mycobacterium tuberculosis (2004), J. Biol. Chem., 279, 43595-43603.
[Ishibashi 2003] Ishibashi, M.; Sakashita, K.; Tokunaga, H.; Arakawa, T.; Tokunaga, M. Activation of halophilic nucleoside diphosphate kinase by a non-ionic osmolyte, trimethylamine N-oxide (2003), J. Protein Chem., 22, 345-351.
[Kumar 2005] Kumar, P.; Verma, A.; Saini, A.K.; Chopra, P.; Chakraborti, P.K.; Singh, Y.; Chowdhury, S. Nucleoside diphosphate kinase from Mycobacterium tuberculosis cleaves single strand DNA within the human c-myc promoter in an enzyme-catalyzed reaction (2005), Nucleic Acids Res., 33, 2707-2714.
[Johansson 2004] Johansson, M.; Mackenzie-Hose, A.; Andersson, I.; Knorpp, C. Structure and mutational analysis of a plant mitochondrial nucleoside diphosphate kinase. Identification of residues involved in serine phosphorylation and oligomerization (2004), Plant Physiol., 136, 3034-3042.
[Hippe 2007] Hippe, H.J.; Luedde, M.; Lutz, S.; Koehler, H.; Eschenhagen, T.; Frey, N.; Katus, H.A.; Wieland, T.; Niroomand, F. Regulation of cardiac cAMP synthesis and contractility by nucleoside diphosphate kinase B/G protein beta gamma dimer complexes (2007), Circ. Res., 100, 1191-1199.
[Ishibashi 2007] Ishibashi, M.; Tatsuda, S.; Izutsu, K.; Kumeda, K.; Arakawa, T.; Tokunaga, M. A single Gly114Arg mutation stabilizes the hexameric subunit assembly and changes the substrate specificity of halo-archaeal nucleoside diphosphate kinase (2007), FEBS Lett., 581, 4073-4079.
[Yonezawa 2007] Yonezawa, Y.; Izutsu, K.; Tokunaga, H.; Maeda, H.; Arakawa, T.; Tokunaga, M. Dimeric structure of nucleoside diphosphate kinase from moderately halophilic bacterium: contrast to the tetrameric Pseudomonas counterpart (2007), FEMS Microbiol. Lett., 268, 52-58.
[Jeudy 2006] Jeudy, S.; Claverie, J.M.; Abergel, C. The nucleoside diphosphate kinase from mimivirus: a peculiar affinity for deoxypyrimidine nucleotides (2006), J. Bioenerg. Biomembr., 38, 247-254.
[de Oliveira 2006] de Oliveira, A.H.; Ruiz, J.C.; Cruz, A.K.; Greene, L.J.; Rosa, J.C.; Ward, R.J. Expression in E. coli and purification of the nucleoside diphosphate kinase b from Leishmania major (2006), Protein Expr. Purif., 49, 244-250.
[Misra 2007] Misra, G.; Aggarwal, A.; Mittal, S.; Singh, Y.; Ramachandran, R. Purification, crystallization and preliminary structural analysis of nucleoside diphosphate kinase from Bacillus anthracis (2007), Acta Crystallogr. Sect. F, 63, 1084-1086.
[Mocan 2007] Mocan, I.; Georgescauld, F.; Gonin, P.; Thoraval, D.; Cervoni, L.; Giartosio, A.; Dabernat-Arnaud, S.; Crouzet, M.; Lacombe, M.; Lascu, I. Protein phosphorylation corrects the folding defect of the neuroblastoma (S120G) mutant of human nucleoside diphosphate kinase A/Nm23-H1 (2007), Biochem. J., 403, 149-156.
[Orlov 2007] Orlov, N.I.a.; Ishijima, Y.; Orlov, D.N.; Orlova, T.G.; Burstein, E.A.; Kimura, N. Investigation of chimerical and tagged forms of recombinant rat nucleoside diphosphate kinases alpha and beta. Interaction with rhodopsin-transducin complex and thermal stability (2007), Biochemistry (Moscow), 72, 835-842.
[Lipskaya 2008] Lipskaya, T.Y.; Voinova, V.V. Mitochondrial nucleoside diphosphate kinase: mode of interaction with the outer mitochondrial membrane and proportion of catalytic activity functionally coupled to oxidative phosphorylation (2008), Biochemistry (Moscow), 73, 321-331.
[Shi 2008] Shi, X.Z.; Zhao, X.F.; Wang, J.X. Molecular cloning and analysis of function of nucleoside diphosphate kinase (NDPK) from the scallop Chlamys farreri (2008), Biochemistry (Moscow), 73, 686-692.
[Morin-Leisk 2008] Morin-Leisk, J.; Lee, T.H. Nucleotide-dependent self-assembly of nucleoside diphosphate kinase (NDPK) in vitro (2008), Biochim. Biophys. Acta, 1784, 2045-2051.
[Shen 2008] Shen, Y.; Han, Y.J.; Kim, J.I.; Song, P.S. Arabidopsis nucleoside diphosphate kinase-2 as a plant GTPase activating protein (2008), BMB Rep., 41, 645-650.
[Mailloux 2008] Mailloux, R.J.; Darwich, R.; Lemire, J.; Appanna, V. The monitoring of nucleotide diphosphate kinase activity by blue native polyacrylamide gel electrophoresis (2008), Electrophoresis, 29, 1484-1489.
[Miranda 2008a] Miranda, M.R.; Canepa, G.E.; Bouvier, L.A.; Pereira, C.A. Trypanosoma cruzi: multiple nucleoside diphosphate kinase isoforms in a single cell (2008), Exp. Parasitol., 120, 103-107.
[Tokunaga 2008a] Tokunaga, H.; Ishibashi, M.; Arisaka, F.; Arai, S.; Kuroki, R.; Arakawa, T.; Tokunaga, M. Residue 134 determines the dimer-tetramer assembly of nucleoside diphosphate kinase from moderately halophilic bacteria (2008), FEBS Lett., 582, 1049-1054.
[Kolli 2008] Kolli, B.K.; Kostal, J.; Zaborina, O.; Chakrabarty, A.M.; Chang, K.P. Leishmania-released nucleoside diphosphate kinase prevents ATP-mediated cytolysis of macrophages (2008), Mol. Biochem. Parasitol., 158, 163-175.
[Verslues 2007] Verslues, P.E.; Batelli, G.; Grillo, S.; Agius, F.; Kim, Y.S.; Zhu, J.; Agarwal, M.; Katiyar-Agarwal, S.; Zhu, J.K. Interaction of SOS2 with nucleoside diphosphate kinase 2 and catalases reveals a point of connection between salt stress and H2O2 signaling in Arabidopsis thaliana (2007), Mol. Cell. Biol., 27, 7771-7780.
[Wang 2007] Wang, N.; Yoshida, Y.; Hasunuma, K. Catalase-1 (CAT-1) and nucleoside diphosphate kinase-1 (NDK-1) play an important role in protecting conidial viability under light stress in Neurospora crassa (2007), Mol. Genet. Genomics, 278, 235-242.
[Hammargren 2008] Hammargren, J.; Rosenquist, S.; Jansson, C.; Knorpp, C. A novel connection between nucleotide and carbohydrate metabolism in mitochondria: sugar regulation of the Arabidopsis nucleoside diphosphate kinase 3a gene (2008), Plant Cell Rep., 27, 529-534.
[Johansson 2008] Johansson, M.; Hammargren, J.; Uppsaell, E.; MacKenzie, A.; Knorpp, C. The activities of nucleoside diphosphate kinase and adenylate kinase are influenced by their interaction (2008), Plant Sci., 174, 192-199.
[Hetmann 2009] Hetmann, A.; Kowalczyk, S. Nucleoside diphosphate kinase isoforms regulated by phytochrome A isolated from oat coleoptiles (2009), Acta Biochim. Pol., 56, 143-153.
[Tonoli 2009] Tonoli, C.C.; Vieira, P.S.; Ward, R.J.; Arni, R.K.; de Oliveira, A.H.; Murakami, M.T. Production, purification, crystallization and preliminary X-ray diffraction studies of the nucleoside diphosphate kinase b from Leishmania major (2009), Acta Crystallogr. Sect. F, 65, 1116-1119.
[Lipskaya 2009] Lipskaya, T.Y.; Voinova, V.V. Reversibility of nucleoside diphosphate kinase solubilization from the surface of the outer mitochondrial membrane (2009), Biochemistry, 74, 578-587.
[Schlattner 2009] Schlattner, U.; Tokarska-Schlattner, M.; Ramirez, S.; Brueckner, A.; Kay, L.; Polge, C.; Epand, R.F.; Lee, R.M.; Lacombe, M.L.; Epand, R.M. Mitochondrial kinases and their molecular interaction with cardiolipin (2009), Biochim. Biophys. Acta, 1788, 2032-2047.
[Kandeel 2009] Kandeel, M.; Miyamoto, T.; Kitade, Y. Bioinformatics, enzymologic properties, and comprehensive tracking of Plasmodium falciparum nucleoside diphosphate kinase (2009), Biol. Pharm. Bull., 32, 1321-1327.
[Yamamura 2009] Yamamura, A.; Ichimura, T.; Kamekura, M.; Mizuki, T.; Usami, R.; Makino, T.; Ohtsuka, J.; Miyazono, K.; Okai, M.; Nagata, K.; Tanokura, M. Molecular mechanism of distinct salt-dependent enzyme activity of two halophilic nucleoside diphosphate kinases (2009), Biophys. J., 96, 4692-4700.
[Jeudy 2009] Jeudy, S.; Lartigue, A.; Claverie, J.M.; Abergel, C. Dissecting the unique nucleotide specificity of mimivirus nucleoside diphosphate kinase (2009), J. Virol., 83, 7142-7150.
[Treharne 2009] Treharne, K.J.; Best, O.G.; Mehta, A. The phosphorylation status of membrane-bound nucleoside diphosphate kinase in epithelia and the role of AMP (2009), Mol. Cell. Biochem., 329, 107-114.
[Miranda 2008b] Miranda, M.R.; Canepa, G.E.; Bouvier, L.A.; Pereira, C.A. Trypanosoma cruzi nucleoside diphosphate kinase 1 (TcNDPK1) has a broad nuclease activity (2008), Parasitology, 135, 1661-1666.
[Misra 2009] Misra, G.; Aggarwal, A.; Dube, D.; Zaman, M.S.; Singh, Y.; Ramachandran, R. Crystal structure of the Bacillus anthracis nucleoside diphosphate kinase and its characterization reveals an enzyme adapted to perform under stress conditions (2009), Proteins, 76, 496-506.
[Ishibashi 2013] Ishibashi, M.; Hayashi, T.; Yoshida, C.; Tokunaga, M. Increase of salt dependence of halophilic nucleoside diphosphate kinase caused by a single amino acid substitution (2013), Extremophiles, 17, 585-591.
[Pédelacq 2005] Pédelacq, J.D.; Waldo, G.S.; Cabantous, S.; Liong, E.C.; Terwilliger, T.C. Structural and functional features of an NDP kinase from the hyperthermophile crenarchaeon Pyrobaculum aerophilum (2005), Protein Sci., 14, 2562-2573.
[Lopez-Zavala 2014] Lopez-Zavala, A.A.; Quintero-Reyes, I.E.; Carrasco-Miranda, J.S.; Stojanoff, V.; Weichsel, A.; Rudino-Pinera, E.; Sotelo-Mundo, R.R. Structure of nucleoside diphosphate kinase from pacific shrimp (Litopenaeus vannamei) in binary complexes with purine and pyrimidine nucleoside diphosphates (2014), Acta Crystallogr. Sect. F, 70, 1150-1154.
[Sikarwar 2013] Sikarwar, J.; Kaushik, S.; Sinha, M.; Kaur, P.; Sharma, S.; Singh, T.P. Cloning, expression, and purification of nucleoside diphosphate kinase from Acinetobacter baumannii (2013), Enzyme Res., 2013, 597028.
[Hu 2015] Hu, Y.; Feng, F.; Liu, Y. Structural and functional characterization of Acinetobacter baumannii nucleoside diphosphate kinase (2015), Prog. Biochem. Biophys., 42, 260-267.
[Qian 2014] Qian, L.; Liu, X. Purification, characterization and structure of nucleoside diphosphate kinase from Drosophila melanogaster (2014), Protein Expr. Purif., 103, 48-55.
[Yonezawa 2015] Yonezawa, Y.; Nagayama, A.; Tokunaga, H.; Ishibashi, M.; Arai, S.; Kuroki, R.; Watanabe, K.; Arakawa, T.; Tokunaga, M. Nucleoside diphosphate kinase from psychrophilic Pseudoalteromonas sp. AS-131 isolated from antarctic ocean (2015), Protein J., 34, 275-283.
[Wang 2018] Wang, Z.; Ge, J.Q.; Chen, H.; Cheng, X.; Yang, Y.; Li, J.; Whitworth, R.J.; Chen, M.S. An insect nucleoside diphosphate kinase (NDK) functions as an effector protein in wheat - Hessian fly interactions (2018), Insect Biochem. Mol. Biol., 100, 30-38 .